Eugenol
Apis mellifera, Comparative Toxicogenomics Database, MeSH D005054

Eugenol results in increased activity of protein:
- HSTRPA (PMID 29445768)

Interactions in context:
- [Eugenol results in increased activity of HSTRPA protein] which results in increased uptake of Calcium (PMID 29445768)
